Sprr2f (MGI:MGI:1330349)
GO-CAM causal activity model. Organism: Mus musculus.

Annotated activities:
- Sprr2f acts causally upstream of or within response to estradiol [direct assay: PMID 15232223]